Pathway figure: Heme trafficking in vertebrates and C
Paper: Lessons from bloodless worms: heme homeostasis in C. elegans. Jason Sinclair, et al. Biometals. ;28(3):481-489. PMC5967260, F1

Caption: Heme trafficking in vertebrates and C. elegans. In vertebrate cells, heme is synthesized via an eight-step enzymatic pathway that begins with the synthesis of aminolevulinic acid (ALA) from glycine and succinyl CoA in the mitochondria. ALA is then transported from the mitochondria into the cytosol where the subsequent four steps occur. The intermediate coproporphyrinogen III (Copro III) is transported back into the mitochondria for the final three steps of heme synthesis. The terminal step is the insertion of ferrous iron into the protoporphyrin IX (proto IX) ring by ferrochelatase. Heme is then transported from the mitochondria to hemoproteins in various subcellular locations, including the cytosol, the secretory pathway, and the nucleus. Because C. elegans lacks all eight heme biosynthetic enzymes, all heme must be imported into the cell before incorporation into hemoproteins
